Ortholog: Influenza A/B virus matrix protein 1
KEGG ortholog K19393
Symbol: M1

[Pathways]
- Viral genome structure (map03230)
- Virion - Influenza virus (map03261)
- Influenza A (map05164)

[Functional classification]
- KEGG Orthology (KO) > Brite Hierarchies > Viral protein families > Viral proteins
- Viral proteins > -ssRNA viruses > Influenza virus

[References]
- Huang X et al. Effect of influenza virus matrix protein and viral RNA on ribonucleoprotein formation and nuclear export. Virology 287:405-16 (2001) doi:10.1006/viro.2001.1067
